dicer1 (ZFIN:ZDB-GENE-030131-3445)
GO-CAM causal activity model. Organism: Danio rerio.

Annotated activities:
- dicer1 acts causally upstream of or within miRNA-mediated gene silencing by mRNA destabilization [PMID 16484454]
- dicer1 acts causally upstream of or within ventricular system development [PMID 20448148]
- dicer1 acts causally upstream of or within miRNA-mediated post-transcriptional gene silencing [PMID 16484454]
- dicer1 acts causally upstream of or within pre-miRNA processing [PMID 20448148]
- dicer1 acts causally upstream of or within regulation of neurogenesis [PMID 25662174]
- dicer1 acts causally upstream of or within miRNA processing [PMID 14528306]
- dicer1 has pre-miRNA binding [PMID 20448148]